# ICD-10 International Classification of Diseases (part 14 of 14)
KEGG BRITE hierarchy br08410

21. Factors influencing health status and contact with health services (Z00-Z99)
    Z00.1  Routine child health examination
    Z00.2  Examination for period of rapid growth in childhood
    Z00.3  Examination for adolescent development state
    Z00.4  General psychiatric examination, not elsewhere classified
    Z00.5  Examination of potential donor of organ and tissue
    Z00.6  Examination for normal comparison and control in clinical research programme
    Z00.8  Other general examinations
  Z01  Other special examinations and investigations of persons without complaint or reported diagnosis
    Z01.0  Examination of eyes and vision
    Z01.1  Examination of ears and hearing
    Z01.2  Dental examination
    Z01.3  Examination of blood pressure
    Z01.4  Gynaecological examination (general)(routine)
    Z01.5  Diagnostic skin and sensitization tests
    Z01.6  Radiological examination, not elsewhere classified
    Z01.7  Laboratory examination
    Z01.8  Other specified special examinations
    Z01.9  Special examination, unspecified
  Z02  Examination and encounter for administrative purposes
    Z02.0  Examination for admission to educational institution
    Z02.1  Pre-employment examination
    Z02.2  Examination for admission to residential institutions
    Z02.3  Examination for recruitment to armed forces
    Z02.4  Examination for driving licence
    Z02.5  Examination for participation in sport
    Z02.6  Examination for insurance purposes
    Z02.7  Issue of medical certificate
    Z02.8  Other examinations for administrative purposes
    Z02.9  Examination for administrative purposes, unspecified
  Z03  Medical observation and evaluation for suspected diseases and conditions
    Z03.0  Observation for suspected tuberculosis
    Z03.1  Observation for suspected malignant neoplasm
    Z03.2  Observation for suspected mental and behavioural disorders
    Z03.3  Observation for suspected nervous system disorder
    Z03.4  Observation for suspected myocardial infarction
    Z03.5  Observation for other suspected cardiovascular diseases
    Z03.6  Observation for suspected toxic effect from ingested substance
    Z03.8  Observation for other suspected diseases and conditions
    Z03.9  Observation for suspected disease or condition, unspecified
  Z04  Examination and observation for other reasons
    Z04.0  Blood-alcohol and blood-drug test
    Z04.1  Examination and observation following transport accident
    Z04.2  Examination and observation following work accident
    Z04.3  Examination and observation following other accident
    Z04.4  Examination and observation following alleged rape and seduction
    Z04.5  Examination and observation following other inflicted injury
    Z04.6  General psychiatric examination, requested by authority
    Z04.8  Examination and observation for other specified reasons
    Z04.9  Examination and observation for unspecified reason
  Z08  Follow-up examination after treatment for malignant neoplasms
    Z08.0  Follow-up examination after surgery for malignant neoplasm
    Z08.1  Follow-up examination after radiotherapy for malignant neoplasm
    Z08.2  Follow-up examination after chemotherapy for malignant neoplasm
    Z08.7  Follow-up examination after combined treatment for malignant neoplasm
    Z08.8  Follow-up examination after other treatment for malignant neoplasm
    Z08.9  Follow-up examination after unspecified treatment for malignant neoplasm
  Z09  Follow-up examination after treatment for conditions other than malignant neoplasms
    Z09.0  Follow-up examination after surgery for other conditions
    Z09.1  Follow-up examination after radiotherapy for other conditions
    Z09.2  Follow-up examination after chemotherapy for other conditions
    Z09.3  Follow-up examination after psychotherapy
    Z09.4  Follow-up examination after treatment of fracture
    Z09.7  Follow-up examination after combined treatment for other conditions
    Z09.8  Follow-up examination after other treatment for other conditions
    Z09.9  Follow-up examination after unspecified treatment for other conditions
  Z10  Routine general health check-up of defined subpopulation
    Z10.0  Occupational health examination
    Z10.1  Routine general health check-up of inhabitants of institutions
    Z10.2  Routine general health check-up of armed forces
    Z10.3  Routine general health check-up of sports teams
    Z10.8  Routine general health check-up of other defined subpopulations
  Z11  Special screening examination for infectious and parasitic diseases
    Z11.0  Special screening examination for intestinal infectious diseases
    Z11.1  Special screening examination for respiratory tuberculosis
    Z11.2  Special screening examination for other bacterial diseases
    Z11.3  Special screening examination for infections with a predominantly sexual mode of transmission
    Z11.4  Special screening examination for human immunodeficiency virus [HIV]
    Z11.5  Special screening examination for other viral diseases
    Z11.6  Special screening examination for other protozoal diseases and helminthiases
    Z11.8  Special screening examination for other infectious and parasitic diseases
    Z11.9  Special screening examination for infectious and parasitic diseases, unspecified
  Z12  Special screening examination for neoplasms
    Z12.0  Special screening examination for neoplasm of stomach
    Z12.1  Special screening examination for neoplasm of intestinal tract
    Z12.2  Special screening examination for neoplasm of respiratory organs
    Z12.3  Special screening examination for neoplasm of breast
    Z12.4  Special screening examination for neoplasm of cervix
    Z12.5  Special screening examination for neoplasm of prostate
    Z12.6  Special screening examination for neoplasm of bladder
    Z12.8  Special screening examination for neoplasms of other sites
    Z12.9  Special screening examination for neoplasm, unspecified
  Z13  Special screening examination for other diseases and disorders
    Z13.0  Special screening examination for diseases of the blood and blood-forming organs and certain disorders involving the immune mechanism
    Z13.1  Special screening examination for diabetes mellitus
    Z13.2  Special screening examination for nutritional disorders
    Z13.3  Special screening examination for mental and behavioural disorders
    Z13.4  Special screening examination for certain developmental disorders in childhood
    Z13.5  Special screening examination for eye and ear disorders
    Z13.6  Special screening examination for cardiovascular disorders
    Z13.7  Special screening examination for congenital malformations, deformations and chromosomal abnormalities
    Z13.8  Special screening examination for other specified diseases and disorders
    Z13.9  Special screening examination, unspecified
Z20-Z29  Persons with potential health hazards related to communicable diseases
  Z20  Contact with and exposure to communicable diseases
    Z20.0  Contact with and exposure to intestinal infectious diseases
    Z20.1  Contact with and exposure to tuberculosis
    Z20.2  Contact with and exposure to infections with a predominantly sexual mode of transmission
    Z20.3  Contact with and exposure to rabies
    Z20.4  Contact with and exposure to rubella
    Z20.5  Contact with and exposure to viral hepatitis
    Z20.6  Contact with and exposure to human immunodeficiency virus [HIV]
    Z20.7  Contact with and exposure to pediculosis, acariasis and other infestations
    Z20.8  Contact with and exposure to other communicable diseases
    Z20.9  Contact with and exposure to unspecified communicable disease
  Z21  Asymptomatic human immunodeficiency virus [HIV] infection status
  Z22  Carrier of infectious disease
    Z22.0  Carrier of typhoid
    Z22.1  Carrier of other intestinal infectious diseases
    Z22.2  Carrier of diphtheria
    Z22.3  Carrier of other specified bacterial diseases
    Z22.4  Carrier of infections with a predominantly sexual mode of transmission
    Z22.5  Carrier of viral hepatitis
    Z22.6  Carrier of human T-lymphotropic virus type- 1 [HTLV-1] infection
    Z22.8  Carrier of other infectious diseases
    Z22.9  Carrier of infectious disease, unspecified
  Z23  Need for immunization against single bacterial diseases
    Z23.0  Need for immunization against cholera alone
    Z23.1  Need for immunization against typhoid-paratyphoid alone [TAB]
    Z23.2  Need for immunization against tuberculosis [BCG]
    Z23.3  Need for immunization against plague
    Z23.4  Need for immunization against tularaemia
    Z23.5  Need for immunization against tetanus alone
    Z23.6  Need for immunization against diphtheria alone
    Z23.7  Need for immunization against pertussis alone
    Z23.8  Need for immunization against other single bacterial diseases
  Z24  Need for immunization against certain single viral diseases
    Z24.0  Need for immunization against poliomyelitis
    Z24.1  Need for immunization against arthropod-borne viral encephalitis
    Z24.2  Need for immunization against rabies
    Z24.3  Need for immunization against yellow fever
    Z24.4  Need for immunization against measles alone
    Z24.5  Need for immunization against rubella alone
    Z24.6  Need for immunization against viral hepatitis
  Z25  Need for immunization against other single viral diseases
    Z25.0  Need for immunization against mumps alone
    Z25.1  Need for immunization against influenza
    Z25.8  Need for immunization against other specified single viral diseases
  Z26  Need for immunization against other single infectious diseases
    Z26.0  Need for immunization against leishmaniasis
    Z26.8  Need for immunization against other specified single infectious diseases
    Z26.9  Need for immunization against unspecified infectious disease
  Z27  Need for immunization against combinations of infectious diseases
    Z27.0  Need for immunization against cholera with typhoid-paratyphoid [cholera + TAB]
    Z27.1  Need for immunization against diphtheria-tetanus-pertussis, combined [DTP]
    Z27.2  Need for immunization against diphtheria-tetanus-pertussis with typhoid-paratyphoid [DTP + TAB]
    Z27.3  Need for immunization against diphtheria-tetanus-pertussis with poliomyelitis [DTP + polio]
    Z27.4  Need for immunization against measles-mumps-rubella [MMR]
    Z27.8  Need for immunization against other combinations of infectious diseases
    Z27.9  Need for immunization against unspecified combinations of infectious diseases
  Z28  Immunization not carried out
    Z28.0  Immunization not carried out because of contraindication
    Z28.1  Immunization not carried out because of patient's decision for reasons of belief or group pressure
    Z28.2  Immunization not carried out because of patient's decision for other and unspecified reasons
    Z28.8  Immunization not carried out for other reasons
    Z28.9  Immunization not carried out for unspecified reason
  Z29  Need for other prophylactic measures
    Z29.0  Isolation
    Z29.1  Prophylactic immunotherapy
    Z29.2  Other prophylactic chemotherapy
    Z29.8  Other specified prophylactic measures
    Z29.9  Prophylactic measure, unspecified
Z30-Z39  Persons encountering health services in circumstances related to reproduction
  Z30  Contraceptive management
    Z30.0  General counselling and advice on contraception
    Z30.1  Insertion of (intrauterine) contraceptive device
    Z30.2  Sterilization
    Z30.3  Menstrual extraction
    Z30.4  Surveillance of contraceptive drugs
    Z30.5  Surveillance of (intrauterine) contraceptive device
    Z30.8  Other contraceptive management
    Z30.9  Contraceptive management, unspecified
  Z31  Procreative management
    Z31.0  Tuboplasty or vasoplasty after previous sterilization
    Z31.1  Artificial insemination
    Z31.2  In vitro fertilization
    Z31.3  Other assisted fertilization methods
    Z31.4  Procreative investigation and testing
    Z31.5  Genetic counselling
    Z31.6  General counselling and advice on procreation
    Z31.8  Other procreative management
    Z31.9  Procreative management, unspecified
  Z32  Pregnancy examination and test
    Z32.0  Pregnancy, not (yet) confirmed
    Z32.1  Pregnancy confirmed
  Z33  Pregnant state, incidental
  Z34  Supervision of normal pregnancy
    Z34.0  Supervision of normal first pregnancy
    Z34.8  Supervision of other normal pregnancy
    Z34.9  Supervision of normal pregnancy, unspecified
  Z35  Supervision of high-risk pregnancy
    Z35.0  Supervision of pregnancy with history of infertility
    Z35.1  Supervision of pregnancy with history of abortive outcome
    Z35.2  Supervision of pregnancy with other poor reproductive or obstetric history
    Z35.3  Supervision of pregnancy with history of insufficient antenatal care
    Z35.4  Supervision of pregnancy with grand multiparity
    Z35.5  Supervision of elderly primigravida
    Z35.6  Supervision of very young primigravida
    Z35.7  Supervision of high-risk pregnancy due to social problems
    Z35.8  Supervision of other high-risk pregnancies
    Z35.9  Supervision of high-risk pregnancy, unspecified
  Z36  Antenatal screening
    Z36.0  Antenatal screening for chromosomal anomalies
    Z36.1  Antenatal screening for raised alphafetoprotein level
    Z36.2  Other antenatal screening based on amniocentesis
    Z36.3  Antenatal screening for malformations using ultrasound and other physical methods
    Z36.4  Antenatal screening for fetal growth retardation using ultrasound and other physical methods
    Z36.5  Antenatal screening for isoimmunization
    Z36.8  Other antenatal screening
    Z36.9  Antenatal screening, unspecified
  Z37  Outcome of delivery
    Z37.0  Single live birth
    Z37.1  Single stillbirth
    Z37.2  Twins, both liveborn
    Z37.3  Twins, one liveborn and one stillborn
    Z37.4  Twins, both stillborn
    Z37.5  Other multiple births, all liveborn
    Z37.6  Other multiple births, some liveborn
    Z37.7  Other multiple births, all stillborn
    Z37.9  Outcome of delivery, unspecified
  Z38  Liveborn infants according to place of birth
    Z38.0  Singleton, born in hospital
    Z38.1  Singleton, born outside hospital
    Z38.2  Singleton, unspecified as to place of birth
    Z38.3  Twin, born in hospital
    Z38.4  Twin, born outside hospital
    Z38.5  Twin, unspecified as to place of birth
    Z38.6  Other multiple, born in hospital
    Z38.7  Other multiple, born outside hospital
    Z38.8  Other multiple, unspecified as to place of birth
  Z39  Postpartum care and examination
    Z39.0  Care and examination immediately after delivery
    Z39.1  Care and examination of lactating mother
    Z39.2  Routine postpartum follow-up
Z40-Z54  Persons encountering health services for specific procedures and health care
  Z40  Prophylactic surgery
    Z40.0  Prophylactic surgery for risk-factors related to malignant neoplasms
    Z40.8  Other prophylactic surgery
    Z40.9  Prophylactic surgery, unspecified
  Z41  Procedures for purposes other than remedying health state
    Z41.0  Hair transplant
    Z41.1  Other plastic surgery for unacceptable cosmetic appearance
    Z41.2  Routine and ritual circumcision
    Z41.3  Ear piercing
    Z41.8  Other procedures for purposes other than remedying health state
    Z41.9  Procedure for purposes other than remedying health state, unspecified
  Z42  Follow-up care involving plastic surgery
    Z42.0  Follow-up care involving plastic surgery of head and neck
    Z42.1  Follow-up care involving plastic surgery of breast
    Z42.2  Follow-up care involving plastic surgery of other parts of trunk
    Z42.3  Follow-up care involving plastic surgery of upper extremity
    Z42.4  Follow-up care involving plastic surgery of lower extremity
    Z42.8  Follow-up care involving plastic surgery of other body part
    Z42.9  Follow-up care involving plastic surgery, unspecified
  Z43  Attention to artificial openings
    Z43.0  Attention to tracheostomy
    Z43.1  Attention to gastrostomy
    Z43.2  Attention to ileostomy
    Z43.3  Attention to colostomy
    Z43.4  Attention to other artificial openings of digestive tract
    Z43.5  Attention to cystostomy
    Z43.6  Attention to other artificial openings of urinary tract
    Z43.7  Attention to artificial vagina
    Z43.8  Attention to other artificial openings
    Z43.9  Attention to unspecified artificial opening
  Z44  Fitting and adjustment of external prosthetic device
    Z44.0  Fitting and adjustment of artificial arm (complete)(partial)
    Z44.1  Fitting and adjustment of artificial leg (complete)(partial)
    Z44.2  Fitting and adjustment of artificial eye
    Z44.3  Fitting and adjustment of external breast prosthesis
    Z44.8  Fitting and adjustment of other external prosthetic devices
    Z44.9  Fitting and adjustment of unspecified external prosthetic device
  Z45  Adjustment and management of implanted device
    Z45.0  Adjustment and management of cardiac pacemaker
    Z45.1  Adjustment and management of infusion pump
    Z45.2  Adjustment and management of vascular access device
    Z45.3  Adjustment and management of implanted hearing device
    Z45.8  Adjustment and management of other implanted devices
    Z45.9  Adjustment and management of unspecified implanted device
  Z46  Fitting and adjustment of other devices
    Z46.0  Fitting and adjustment of spectacles and contact lenses
    Z46.1  Fitting and adjustment of hearing aid
    Z46.2  Fitting and adjustment of other devices related to nervous system and special senses
    Z46.3  Fitting and adjustment of dental prosthetic device
    Z46.4  Fitting and adjustment of orthodontic device
    Z46.5  Fitting and adjustment of ileostomy and other intestinal appliances
    Z46.6  Fitting and adjustment of urinary device
    Z46.7  Fitting and adjustment of orthopaedic device
    Z46.8  Fitting and adjustment of other specified devices
    Z46.9  Fitting and adjustment of unspecified device
  Z47  Other orthopaedic follow-up care
    Z47.0  Follow-up care involving removal of fracture plate and other internal fixation device
    Z47.8  Other specified orthopaedic follow-up care
    Z47.9  Orthopaedic follow-up care, unspecified
  Z48  Other surgical follow-up care
    Z48.0  Attention to surgical dressings and sutures
    Z48.8  Other specified surgical follow-up care
    Z48.9  Surgical follow-up care, unspecified
  Z49  Care involving dialysis
    Z49.0  Preparatory care for dialysis
    Z49.1  Extracorporeal dialysis
    Z49.2  Other dialysis
  Z50  Care involving use of rehabilitation procedures
    Z50.0  Cardiac rehabilitation
    Z50.1  Other physical therapy
    Z50.2  Alcohol rehabilitation
    Z50.3  Drug rehabilitation
    Z50.4  Psychotherapy, not elsewhere classified
    Z50.5  Speech therapy
    Z50.6  Orthoptic training
    Z50.7  Occupational therapy and vocational rehabilitation, not elsewhere classified
    Z50.8  Care involving use of other rehabilitation procedures
    Z50.9  Care involving use of rehabilitation procedure, unspecified
  Z51  Other medical care
    Z51.0  Radiotherapy session
    Z51.1  Chemotherapy session for neoplasm
    Z51.2  Other chemotherapy
    Z51.3  Blood transfusion (without reported diagnosis)
    Z51.4  Preparatory care for subsequent treatment, not elsewhere classified
    Z51.5  Palliative care
    Z51.6  Desensitization to allergens
    Z51.8  Other specified medical care
    Z51.9  Medical care, unspecified
  Z52  Donors of organs and tissues
    Z52.0  Blood donor
    Z52.1  Skin donor
    Z52.2  Bone donor
    Z52.3  Bone marrow donor
    Z52.4  Kidney donor
    Z52.5  Cornea donor
    Z52.6  Liver donor
    Z52.7  Heart donor
    Z52.8  Donor of other organs and tissues
    Z52.9  Donor of unspecified organ or tissue
  Z53  Persons encountering health services for specific procedures, not carried out
    Z53.0  Procedure not carried out because of contraindication
    Z53.1  Procedure not carried out because of patient's decision for reasons of belief and group pressure
    Z53.2  Procedure not carried out because of patient's decision for other and unspecified reasons
    Z53.8  Procedure not carried out for other reasons
    Z53.9  Procedure not carried out, unspecified reason
  Z54  Convalescence
    Z54.0  Convalescence following surgery
    Z54.1  Convalescence following radiotherapy
    Z54.2  Convalescence following chemotherapy
    Z54.3  Convalescence following psychotherapy
    Z54.4  Convalescence following treatment of fracture
    Z54.7  Convalescence following combined treatment
    Z54.8  Convalescence following other treatment
    Z54.9  Convalescence following unspecified treatment
Z55-Z65  Persons with potential health hazards related to socioeconomic and psychosocial circumstances
  Z55  Problems related to education and literacy
    Z55.0  Illiteracy and low-level literacy
    Z55.1  Schooling unavailable and unattainable
    Z55.2  Failed examinations
    Z55.3  Underachievement in school
    Z55.4  Educational maladjustment and discord with teachers and classmates
    Z55.8  Other problems related to education and literacy
    Z55.9  Problem related to education and literacy, unspecified
  Z56  Problems related to employment and unemployment
    Z56.0  Unemployment, unspecified
    Z56.1  Change of job
    Z56.2  Threat of job loss
    Z56.3  Stressful work schedule
    Z56.4  Discord with boss and workmates
    Z56.5  Uncongenial work
    Z56.6  Other physical and mental strain related to work
    Z56.7  Other and unspecified problems related to employment
  Z57  Occupational exposure to risk-factors
    Z57.0  Occupational exposure to noise
    Z57.1  Occupational exposure to radiation
    Z57.2  Occupational exposure to dust
    Z57.3  Occupational exposure to other air contaminants
    Z57.4  Occupational exposure to toxic agents in agriculture
    Z57.5  Occupational exposure to toxic agents in other industries
    Z57.6  Occupational exposure to extreme temperature
    Z57.7  Occupational exposure to vibration
    Z57.8  Occupational exposure to other risk-factors
    Z57.9  Occupational exposure to unspecified risk-factor
  Z58  Problems related to physical environment
    Z58.0  Exposure to noise
    Z58.1  Exposure to air pollution
    Z58.2  Exposure to water pollution
    Z58.3  Exposure to soil pollution
    Z58.4  Exposure to radiation
    Z58.5  Exposure to other pollution
    Z58.6  Inadequate drinking-water supply
    Z58.7  Exposure to tobacco smoke
    Z58.8  Other problems related to physical environment
    Z58.9  Problem related to physical environment, unspecified
  Z59  Problems related to housing and economic circumstances
    Z59.0  Homelessness
    Z59.1  Inadequate housing
    Z59.2  Discord with neighbours, lodgers and landlord
    Z59.3  Problems related to living in residential institution
    Z59.4  Lack of adequate food
    Z59.5  Extreme poverty
    Z59.6  Low income
    Z59.7  Insufficient social insurance and welfare support
    Z59.8  Other problems related to housing and economic circumstances
    Z59.9  Problem related to housing and economic circumstances, unspecified
  Z60  Problems related to social environment
    Z60.0  Problems of adjustment to life-cycle transitions
    Z60.1  Atypical parenting situation
    Z60.2  Living alone
    Z60.3  Acculturation difficulty
    Z60.4  Social exclusion and rejection
    Z60.5  Target of perceived adverse discrimination and persecution
    Z60.8  Other problems related to social environment
    Z60.9  Problem related to social environment, unspecified
  Z61  Problems related to negative life events in childhood
    Z61.0  Loss of love relationship in childhood
    Z61.1  Removal from home in childhood
    Z61.2  Altered pattern of family relationships in childhood
    Z61.3  Events resulting in loss of self-esteem in childhood
    Z61.4  Problems related to alleged sexual abuse of child by person within primary support group
    Z61.5  Problems related to alleged sexual abuse of child by person outside primary support group
    Z61.6  Problems related to alleged physical abuse of child
    Z61.7  Personal frightening experience in childhood
    Z61.8  Other negative life events in childhood
    Z61.9  Negative life event in childhood, unspecified
  Z62  Other problems related to upbringing
    Z62.0  Inadequate parental supervision and control
    Z62.1  Parental overprotection
    Z62.2  Institutional upbringing
    Z62.3  Hostility towards and scapegoating of child
    Z62.4  Emotional neglect of child
    Z62.5  Other problems related to neglect in upbringing
    Z62.6  Inappropriate parental pressure and other abnormal qualities of upbringing
    Z62.8  Other specified problems related to upbringing
    Z62.9  Problem related to upbringing, unspecified
  Z63  Other problems related to primary support group, including family circumstances
    Z63.0  Problems in relationship with spouse or partner
    Z63.1  Problems in relationship with parents and in-laws
    Z63.2  Inadequate family support
    Z63.3  Absence of family member
    Z63.4  Disappearance and death of family member
    Z63.5  Disruption of family by separation and divorce
    Z63.6  Dependent relative needing care at home
    Z63.7  Other stressful life events affecting family and household
    Z63.8  Other specified problems related to primary support group
    Z63.9  Problem related to primary support group, unspecified
  Z64  Problems related to certain psychosocial circumstances
    Z64.0  Problems related to unwanted pregnancy
    Z64.1  Problems related to multiparity
    Z64.2  Seeking and accepting physical, nutritional and chemical interventions known to be hazardous and harmful
    Z64.3  Seeking and accepting behavioural and psychological interventions known to be hazardous and harmful
    Z64.4  Discord with counsellors
  Z65  Problems related to other psychosocial circumstances
    Z65.0  Conviction in civil and criminal proceedings without imprisonment
    Z65.1  Imprisonment and other incarceration
    Z65.2  Problems related to release from prison
    Z65.3  Problems related to other legal circumstances
    Z65.4  Victim of crime and terrorism
    Z65.5  Exposure to disaster, war and other hostilities
    Z65.8  Other specified problems related to psychosocial circumstances
    Z65.9  Problem related to unspecified psychosocial circumstances
Z70-Z76  Persons encountering health services in other circumstances
  Z70  Counselling related to sexual attitude, behaviour and orientation
    Z70.0  Counselling related to sexual attitude
    Z70.1  Counselling related to patient's sexual behaviour and orientation
    Z70.2  Counselling related to sexual behaviour and orientation of third party
    Z70.3  Counselling related to combined concerns regarding sexual attitude, behaviour and orientation
    Z70.8  Other sex counselling
    Z70.9  Sex counselling, unspecified
  Z71  Persons encountering health services for other counselling and medical advice, not elsewhere classified
    Z71.0  Person consulting on behalf of another person
    Z71.1  Person with feared complaint in whom no diagnosis is made
    Z71.2  Person consulting for explanation of investigation findings
    Z71.3  Dietary counselling and surveillance
    Z71.4  Alcohol abuse counselling and surveillance
    Z71.5  Drug abuse counselling and surveillance
    Z71.6  Tobacco abuse counselling
    Z71.7  Human immunodeficiency virus [HIV] counselling
    Z71.8  Other specified counselling
    Z71.9  Counselling, unspecified
  Z72  Problems related to lifestyle
    Z72.0  Tobacco use
    Z72.1  Alcohol use
    Z72.2  Drug use
    Z72.3  Lack of physical exercise
    Z72.4  Inappropriate diet and eating habits
    Z72.5  High-risk sexual behaviour
    Z72.6  Gambling and betting
    Z72.8  Other problems related to lifestyle
    Z72.9  Problem related to lifestyle, unspecified
  Z73  Problems related to life-management difficulty
    Z73.0  Burn-out
    Z73.1  Accentuation of personality traits
    Z73.2  Lack of relaxation and leisure
    Z73.3  Stress, not elsewhere classified
    Z73.4  Inadequate social skills, not elsewhere classified
    Z73.5  Social role conflict, not elsewhere classified
    Z73.6  Limitation of activities due to disability
    Z73.8  Other problems related to life-management difficulty
    Z73.9  Problem related to life-management difficulty, unspecified
  Z74  Problems related to care-provider dependency
    Z74.0  Need for assistance due to reduced mobility
    Z74.1  Need for assistance with personal care
    Z74.2  Need for assistance at home and no other household member able to render care
    Z74.3  Need for continuous supervision
    Z74.8  Other problems related to care-provider dependency
    Z74.9  Problem related to care-provider dependency, unspecified
  Z75  Problems related to medical facilities and other health care
    Z75.0  Medical services not available in home
    Z75.1  Person awaiting admission to adequate facility elsewhere
    Z75.2  Other waiting period for investigation and treatment
    Z75.3  Unavailability and inaccessibility of health-care facilities
    Z75.4  Unavailability and inaccessibility of other helping agencies
    Z75.5  Holiday relief care
    Z75.8  Other problems related to medical facilities and other health care
    Z75.9  Unspecified problem related to medical facilities and other health care
  Z76  Persons encountering health services in other circumstances
    Z76.0  Issue of repeat prescription
    Z76.1  Health supervision and care of foundling
    Z76.2  Health supervision and care of other healthy infant and child
    Z76.3  Healthy person accompanying sick person
    Z76.4  Other boarder in health-care facility
    Z76.5  Malingerer [conscious simulation]
    Z76.8  Persons encountering health services in other specified circumstances
    Z76.9  Person encountering health services in unspecified circumstances
Z80-Z99  Persons with potential health hazards related to family and personal history and certain conditions influencing health status
  Z80  Family history of malignant neoplasm
    Z80.0  Family history of malignant neoplasm of digestive organs
    Z80.1  Family history of malignant neoplasm of trachea, bronchus and lung
    Z80.2  Family history of malignant neoplasm of other respiratory and intrathoracic organs
    Z80.3  Family history of malignant neoplasm of breast
    Z80.4  Family history of malignant neoplasm of genital organs
    Z80.5  Family history of malignant neoplasm of urinary tract
    Z80.6  Family history of leukaemia
    Z80.7  Family history of other malignant neoplasms of lymphoid, haematopoietic and related tissues
    Z80.8  Family history of malignant neoplasm of other organs or systems
    Z80.9  Family history of malignant neoplasm, unspecified
  Z81  Family history of mental and behavioural disorders
    Z81.0  Family history of mental retardation
    Z81.1  Family history of alcohol abuse
    Z81.2  Family history of tobacco abuse
    Z81.3  Family history of other psychoactive substance abuse
    Z81.4  Family history of other substance abuse
    Z81.8  Family history of other mental and behavioural disorders
  Z82  Family history of certain disabilities and chronic diseases leading to disablement
    Z82.0  Family history of epilepsy and other diseases of the nervous system
    Z82.1  Family history of blindness and visual loss
    Z82.2  Family history of deafness and hearing loss
    Z82.3  Family history of stroke
    Z82.4  Family history of ischaemic heart disease and other diseases of the circulatory system
    Z82.5  Family history of asthma and other chronic lower respiratory diseases
    Z82.6  Family history of arthritis and other diseases of the musculoskeletal system and connective tissue
    Z82.7  Family history of congenital malformations, deformations and chromosomal abnormalities
    Z82.8  Family history of other disabilities and chronic diseases leading to disablement, not elsewhere classified
  Z83  Family history of other specific disorders
    Z83.0  Family history of human immunodeficiency virus [HIV] disease
    Z83.1  Family history of other infectious and parasitic diseases
    Z83.2  Family history of diseases of the blood and blood-forming organs and certain disorders involving the immune mechanism
    Z83.3  Family history of diabetes mellitus
    Z83.4  Family history of other endocrine, nutritional and metabolic diseases
    Z83.5  Family history of eye and ear disorders
    Z83.6  Family history of diseases of the respiratory system
    Z83.7  Family history of diseases of the digestive system
  Z84  Family history of other conditions
    Z84.0  Family history of diseases of the skin and subcutaneous tissue
    Z84.1  Family history of disorders of kidney and ureter
    Z84.2  Family history of other diseases of the genitourinary system
    Z84.3  Family history of consanguinity
    Z84.8  Family history of other specified conditions
  Z85  Personal history of malignant neoplasm
    Z85.0  Personal history of malignant neoplasm of digestive organs
    Z85.1  Personal history of malignant neoplasm of trachea, bronchus and lung
    Z85.2  Personal history of malignant neoplasm of other respiratory and intrathoracic organs
    Z85.3  Personal history of malignant neoplasm of breast
    Z85.4  Personal history of malignant neoplasm of genital organs
    Z85.5  Personal history of malignant neoplasm of urinary tract
    Z85.6  Personal history of leukaemia
    Z85.7  Personal history of other malignant neoplasms of lymphoid, haematopoietic and related tissues
    Z85.8  Personal history of malignant neoplasms of other organs and systems
    Z85.9  Personal history of malignant neoplasm, unspecified
  Z86  Personal history of certain other diseases
    Z86.0  Personal history of other neoplasms
    Z86.1  Personal history of infectious and parasitic diseases
    Z86.2  Personal history of diseases of the blood and blood-forming organs and certain disorders involving the immune mechanism
    Z86.3  Personal history of endocrine, nutritional and metabolic diseases
    Z86.4  Personal history of psychoactive substance abuse
    Z86.5  Personal history of other mental and behavioural disorders
    Z86.6  Personal history of diseases of the nervous system and sense organs
    Z86.7  Personal history of diseases of the circulatory system
  Z87  Personal history of other diseases and conditions
    Z87.0  Personal history of diseases of the respiratory system
    Z87.1  Personal history of diseases of the digestive system
    Z87.2  Personal history of diseases of the skin and subcutaneous tissue
    Z87.3  Personal history of diseases of the musculoskeletal system and connective tissue
    Z87.4  Personal history of diseases of the genitourinary system
    Z87.5  Personal history of complications of pregnancy, childbirth and the puerperium
    Z87.6  Personal history of certain conditions arising in the perinatal period
    Z87.7  Personal history of congenital malformations, deformations and chromosomal abnormalities
    Z87.8  Personal history of other specified conditions
  Z88  Personal history of allergy to drugs, medicaments and biological substances
    Z88.0  Personal history of allergy to penicillin
    Z88.1  Personal history of allergy to other antibiotic agents
    Z88.2  Personal history of allergy to sulfonamides
    Z88.3  Personal history of allergy to other anti-infective agents
    Z88.4  Personal history of allergy to anaesthetic agent
    Z88.5  Personal history of allergy to narcotic agent
    Z88.6  Personal history of allergy to analgesic agent
    Z88.7  Personal history of allergy to serum and vaccine
    Z88.8  Personal history of allergy to other drugs, medicaments and biological substances
    Z88.9  Personal history of allergy to unspecified drugs, medicaments and biological substances
  Z89  Acquired absence of limb
    Z89.0  Acquired absence of finger(s) [including thumb], unilateral
    Z89.1  Acquired absence of hand and wrist
    Z89.2  Acquired absence of upper limb above wrist
    Z89.3  Acquired absence of both upper limbs [any level]
    Z89.4  Acquired absence of foot and ankle
    Z89.5  Acquired absence of leg at or below knee
    Z89.6  Acquired absence of leg above knee
    Z89.7  Acquired absence of both lower limbs [any level, except toes alone]
    Z89.8  Acquired absence of upper and lower limbs [any level]
    Z89.9  Acquired absence of limb, unspecified
  Z90  Acquired absence of organs, not elsewhere classified
    Z90.0  Acquired absence of part of head and neck
    Z90.1  Acquired absence of breast(s)
    Z90.2  Acquired absence of lung [part of]
    Z90.3  Acquired absence of part of stomach
    Z90.4  Acquired absence of other parts of digestive tract
    Z90.5  Acquired absence of kidney
    Z90.6  Acquired absence of other organs of urinary tract
    Z90.7  Acquired absence of genital organ(s)
    Z90.8  Acquired absence of other organs
  Z91  Personal history of risk-factors, not elsewhere classified
    Z91.0  Personal history of allergy, other than to drugs and biological substances
    Z91.1  Personal history of noncompliance with medical treatment and regimen
    Z91.2  Personal history of poor personal hygiene
    Z91.3  Personal history of unhealthy sleep-wake schedule
    Z91.4  Personal history of psychological trauma, not elsewhere classified
    Z91.5  Personal history of self-harm
    Z91.6  Personal history of other physical trauma
    Z91.8  Personal history of other specified risk-factors, not elsewhere classified
  Z92  Personal history of medical treatment
    Z92.0  Personal history of contraception
    Z92.1  Personal history of long-term (current) use of anticoagulants
    Z92.2  Personal history of long-term (current) use of other medicaments
    Z92.3  Personal history of irradiation
    Z92.4  Personal history of major surgery, not elsewhere classified
    Z92.5  Personal history of rehabilitation measures
    Z92.6  Personal history of chemotherapy for neoplastic disease
    Z92.8  Personal history of other medical treatment
    Z92.9  Personal history of medical treatment, unspecified
  Z93  Artificial opening status
    Z93.0  Tracheostomy status
    Z93.1  Gastrostomy status
    Z93.2  Ileostomy status
    Z93.3  Colostomy status
    Z93.4  Other artificial openings of gastrointestinal tract status
    Z93.5  Cystostomy status
    Z93.6  Other artificial openings of urinary tract status
    Z93.8  Other artificial opening status
    Z93.9  Artificial opening status, unspecified
  Z94  Transplanted organ and tissue status
    Z94.0  Kidney transplant status
    Z94.1  Heart transplant status
    Z94.2  Lung transplant status
    Z94.3  Heart and lungs transplant status
    Z94.4  Liver transplant status
    Z94.5  Skin transplant status
    Z94.6  Bone transplant status
    Z94.7  Corneal transplant status
    Z94.8  Other transplanted organ and tissue status
    Z94.9  Transplanted organ and tissue status, unspecified
  Z95  Presence of cardiac and vascular implants and grafts
    Z95.0  Presence of cardiac pacemaker
    Z95.1  Presence of aortocoronary bypass graft
    Z95.2  Presence of prosthetic heart valve
    Z95.3  Presence of xenogenic heart valve
    Z95.4  Presence of other heart-valve replacement
    Z95.5  Presence of coronary angioplasty implant and graft
    Z95.8  Presence of other cardiac and vascular implants and grafts
    Z95.9  Presence of cardiac and vascular implant and graft, unspecified
  Z96  Presence of other functional implants
    Z96.0  Presence of urogenital implants
    Z96.1  Presence of intraocular lens
    Z96.2  Presence of otological and audiological implants
    Z96.3  Presence of artificial larynx
    Z96.4  Presence of endocrine implants
    Z96.5  Presence of tooth-root and mandibular implants
    Z96.6  Presence of orthopaedic joint implants
    Z96.7  Presence of other bone and tendon implants
    Z96.8  Presence of other specified functional implants
    Z96.9  Presence of functional implant, unspecified
  Z97  Presence of other devices
    Z97.0  Presence of artificial eye
    Z97.1  Presence of artificial limb (complete)(partial)
    Z97.2  Presence of dental prosthetic device (complete)(partial)
    Z97.3  Presence of spectacles and contact lenses
    Z97.4  Presence of external hearing-aid
    Z97.5  Presence of (intrauterine) contraceptive device
    Z97.8  Presence of other specified devices
  Z98  Other postsurgical states
    Z98.0  Intestinal bypass and anastomosis status
    Z98.1  Arthrodesis status
    Z98.2  Presence of cerebrospinal fluid drainage device
    Z98.8  Other specified postsurgical states
  Z99  Dependence on enabling machines and devices, not elsewhere classified
    Z99.0  Dependence on aspirator
    Z99.1  Dependence on respirator
    Z99.2  Dependence on renal dialysis
    Z99.3  Dependence on wheelchair
    Z99.8  Dependence on other enabling machines and devices
    Z99.9  Dependence on unspecified enabling machine and device

22. Codes for special purposes (U00-U99)
U00-U49  Provisional assignment of new diseases of uncertain etiology
  U04  Severe acute respiratory syndrome [SARS]
    U04.9  Severe acute respiratory syndrome [SARS], unspecified
U80-U89  Bacterial agents resistant to antibiotics
  U80  Agent resistant to penicillin and related antibiotics
    U80.0  Penicillin resistant agent
    U80.1  Methicillin resistant agent
    U80.8  Agent resistant to other penicillin-related antibiotic
  U81  Agent resistant to vancomycin and related antibiotics
    U81.0  Vancomycin resistant agent
    U81.8  Agent resistant to other vancomycin-related antibiotic
  U88  Agent resistant to multiple antibiotics
  U89  Agent resistant to other and unspecified antibiotics
    U89.8  Agent resistant to other single specified antibiotic
    U89.9  Agent resistant to unspecified antibiotic
